Phenylalanine and Tyrosine Metabolism (SMP0000008, PW000042)

Organism: Homo sapiens
Category: Metabolite Pathway / Metabolic

Summary:
In man, phenylalanine is an essential amino acid which must be supplied in the dietary proteins. Once in the body, phenylalanine may follow any of three paths. It may be (1) incorporated into cellular proteins, (2) converted to phenylpyruvic acid, or (3) converted to tyrosine. Tyrosine is found in many high protein food products such as soy products, chicken, turkey, fish, peanuts, almonds, avocados, bananas, milk, cheese, yogurt, cottage cheese, lima beans, pumpkin seeds, and sesame seeds. Tyrosine can be converted into L-DOPA, which is further converted into dopamine, norepinephrine (noradrenaline), and epinephrine (adrenaline). Depicted in this pathway is the conversion of phenylalanine to phenylpyruvate (via amino acid oxidase or tyrosine amino transferase acting on phenylalanine), the incorporation of phenylalanine and/or tyrosine into polypeptides (via tyrosyl tRNA synthetase and phenylalyl tRNA synthetase) and the conversion of phenylalanine to tyrosine via phenylalanine hydroxylase. This reaction functions both as the first step in tyrosine/phenylalanine catabolism by which the body disposes of excess phenylalanine, and as a source of the amino acid tyrosine. The decomposition of L-tyrosine begins with an α-ketoglutarate dependent transamination through the tyrosine transaminase to para-hydroxyphenylpyruvate. The next oxidation step catalyzed by p-hydroxylphenylpyruvate-dioxygenase creates homogentisate. In order to split the aromatic ring of homogentisate, a further dioxygenase, homogentistate-oxygenase, is required to create maleylacetoacetate. Fumarylacetate is created by the action maleylacetoacetate-cis-trans-isomerase through rotation of the carboxyl group created from the hydroxyl group via oxidation. This cis-trans-isomerase contains glutathione as a coenzyme. Fumarylacetoacetate is finally split via fumarylacetoacetate-hydrolase into fumarate (also a metabolite of the citric acid cycle) and acetoacetate (3-ketobutyroate).

Proteins:
Phenylalanine--tRNA ligase alpha subunit (FARSA, Q9Y285); L-amino-acid oxidase (IL4I1, Q96RQ9); Aspartate aminotransferase, cytoplasmic (GOT1, P17174); Phenylalanine-4-hydroxylase (PAH, P00439); Tyrosine aminotransferase (TAT, P17735); Phenylalanine--tRNA ligase beta subunit (FARSB, Q9NSD9); Homogentisate 1,2-dioxygenase (HGD, Q93099); 4-hydroxyphenylpyruvate dioxygenase (HPD, P32754); Fumarylacetoacetase (FAH, P16930); Tyrosine--tRNA ligase, cytoplasmic (YARS1, P54577); Maleylacetoacetate isomerase (GSTZ1, O43708)

Metabolites:
4-Fumarylacetoacetic acid; 4-Hydroxyphenylpyruvic acid; 4a-Hydroxytetrahydrobiopterin; Acetoacetic acid; Adenosine monophosphate; Adenosine triphosphate; Ammonia; Carbon dioxide; Fumaric acid; Homogentisic acid; Hydrogen peroxide; L-Glutamic acid; L-Phenylalanine; L-Tyrosine; L-erythro-tetrahydrobiopterin; Maleylacetoacetic acid; Oxoglutaric acid; Oxygen; Phenylpyruvic acid; Pyrophosphate; Water

Reactions and transport:
1. L-Phenylalanine + Oxoglutaric acid <=> Phenylpyruvic acid + L-Glutamic acid; catalyst: Tyrosine aminotransferase (TAT), Aspartate aminotransferase, cytoplasmic (GOT1); in Cytoplasm
2. L-Phenylalanine + tRNA(Phe) + Adenosine triphosphate => Adenosine monophosphate + L-Phenylalanyl-tRNA(Phe) + Pyrophosphate; catalyst: Phenylalanine--tRNA ligase (FARSB, FARSA); EC 6.1.1.20; in Cytoplasm
3. Water + Oxygen + L-Phenylalanine => Phenylpyruvic acid + Hydrogen peroxide + Ammonia; catalyst: L-amino-acid oxidase (IL4I1); EC 1.4.3.2; in Lysosome
4. L-Phenylalanine + Oxygen + L-erythro-tetrahydrobiopterin => L-Tyrosine + 4a-Hydroxytetrahydrobiopterin; catalyst: Phenylalanine-4-hydroxylase (PAH); EC 1.14.16.1; in Cytoplasm
5. Oxoglutaric acid + L-Tyrosine <=> L-Glutamic acid + 4-Hydroxyphenylpyruvic acid; catalyst: Tyrosine aminotransferase (TAT); EC 2.6.1.5; in Cytoplasm
6. Oxygen + 4-Hydroxyphenylpyruvic acid => Homogentisic acid + Carbon dioxide; catalyst: 4-hydroxyphenylpyruvate dioxygenase (HPD); EC 1.13.11.27; in Cytoplasm
7. Oxygen + Homogentisic acid => Maleylacetoacetic acid; catalyst: Homogentisate 1,2-dioxygenase (HGD); EC 1.13.11.5; in Cytoplasm
8. Maleylacetoacetic acid => 4-Fumarylacetoacetic acid; catalyst: Maleylacetoacetate isomerase (GSTZ1); in Cytoplasm
9. Water + 4-Fumarylacetoacetic acid => Acetoacetic acid + Fumaric acid; catalyst: Fumarylacetoacetase (FAH); EC 3.7.1.2; in Cytoplasm
10. Adenosine triphosphate + tRNA(Tyr) + L-Tyrosine => Adenosine monophosphate + L-Tyrosyl-tRNA(Tyr) + Pyrophosphate; catalyst: Tyrosine--tRNA ligase, cytoplasmic (YARS1); EC 6.1.1.1; in Cytoplasm
11. Water + Oxygen + L-Tyrosine => 4-Hydroxyphenylpyruvic acid + Hydrogen peroxide + Ammonia; catalyst: L-amino-acid oxidase (IL4I1); EC 1.4.3.2; in Lysosome

Linked pathways:
Citric Acid Cycle (SMP0000057) via Acetoacetic acid, Fumaric acid; Tyrosine Metabolism (SMP0000006) via L-Tyrosine; Catecholamine Biosynthesis (SMP0000012) via L-Tyrosine

References:
PMID 1974457, PMID 14702039, PMID 15164054, PMID 12031486, PMID 16029492